Butanoate metabolism - Dolosigranulum pigrum in Dolosigranulum pigrum
Subsystem of iDPM21RW: Model of Dolosigranulum pigrum 83VPs KB5 (BioModels MODEL2012220003), a genome-scale metabolic model of Dolosigranulum pigrum. It holds 8 reactions and 8 genes.

- Maleate ⇌ Fumarate in the cytosol. Maleate cis trans isomerase (EC 5.2.1.1), no gene assigned. Rhea 13169, 13172; KEGG R01087; MetaNetX MNXR101342.
- Coenzyme A + Pyruvate → Acetyl-CoA + Formate in the cytosol. Pyruvate formate lyase (EC 2.3.1.54), encoded by WP_111950428.1 or WP_112790173.1. Rhea 11847, 11846; KEGG R00212; MetaNetX MNXR102514.
- 2 Acetyl-CoA ⇌ Acetoacetyl-CoA + Coenzyme A in the cytosol. Acetyl-CoA C-acetyltransferase (EC 2.3.1.9), encoded by WP_143333054.1 or WP_143333907.1. Rhea 21036, 21037; KEGG R00238; MetaNetX MNXR95194.
- Acetoacetyl-CoA + H+ + Nicotinamide adenine dinucleotide - reduced ⇌ (S)-3-Hydroxybutanoyl-CoA + Nicotinamide adenine dinucleotide in the cytosol. 3-hydroxyacyl-CoA dehydrogenase (acetoacetyl-CoA) (EC 1.1.1.35), encoded by WP_112778781.1. Rhea 30801, 30802; KEGG R01975; MetaNetX MNXR100541.
- (S)-3-Hydroxybutanoyl-CoA ⇌ Crotonoyl-CoA + H2O in the cytosol. 3-hydroxyacyl-CoA dehydratase (3-hydroxybutanoyl-CoA) (EC 4.2.1.55, 4.2.1.150, 4.2.1.17), encoded by WP_112778781.1. Rhea 26561, 26560; KEGG R03026; MetaNetX MNXR97883.
- Crotonoyl-CoA + H+ + Nicotinamide adenine dinucleotide - reduced → Butanoyl-CoA + Nicotinamide adenine dinucleotide in the cytosol. Acyl-CoA dehydrogenase (butanoyl-CoA) (EC 1.3.99.2, 1.3.1.44), encoded by WP_143333530.1. KEGG R01171; MetaNetX MNXR95305.
- Butanoyl-CoA + Phosphate ⇌ Coenzyme A + Butanoyl phosphate in the cytosol. Phosphate butyryltransferase (EC 2.3.1.19), encoded by WP_143333768.1. Rhea 20892, 20893; KEGG R01174; MetaNetX MNXR102390.
- H2O + Nicotinamide adenine dinucleotide phosphate + Succinic semialdehyde → 2 H+ + Nicotinamide adenine dinucleotide phosphate - reduced + Succinate in the cytosol. Succinate-semialdehyde dehydrogenase (NADP) (EC 1.2.1.79, 1.2.1.16), encoded by WP_143333377.1. Rhea 13214, 13213; KEGG R00714; MetaNetX MNXR104541.